A compound

Properties:
  Formula: C33H55NO8
  Exact mass: 593.3928
  Mol weight: 593.79

Name of this compound: Discodermolide
KEGG compound C16746

Cross-references:
  CAS: 127943-53-7
  PubChem: 96023270
  ChEBI: 80700
  KNApSAcK: C00047620
  PDB-CCD: 7AK[PDBj]
  J-GLOBAL: J705.769E
